Pathway figure: Differential Roles of Costimulatory Signaling Pathways in Type 1 Diabetes Mellitus
Paper: Differential Roles of Costimulatory Signaling Pathways in Type 1 Diabetes Mellitus. Bernhard O. Boehm, et al. Rev Diabet Stud. 2004 Winter;1(4):156-164. PMC1783691, F2

Caption: A number of cell surface molecules controls and suppresses T cell activation by directly suppressing T cell activation (via CTLA-4 or PD-1), by directly signaling the T cell, or indirectly in the case of CTLA4Ig, or regulatory T cells by binding to DCs inducing IDO. IDO catalyzes the degradation of tryptophan to kynureine and subsequent catabolic byproducts. Local decreases in the availability of tryptophan and the presence of its catabolic byproducts inhibit T cell proliferation and may induce apoptotic death. Inhibition of clonal expansion leads to a functional state of tolerance. This pathway may be accentuated by the presence of IL-10 or TGF-β. Regulatory T cells secretion of IL-10 may induce these B7-dependent DC-signaling pathways as well.
